3,4-Methylenedioxyamphetamine
Rattus norvegicus, Comparative Toxicogenomics Database, MeSH D015104

3,4-Methylenedioxyamphetamine results in increased expression of mRNA:
- Eif4g2, Jun (PMID 10336889)

3,4-Methylenedioxyamphetamine affects the expression of mRNA alternative form:
- Bcl2l1 (PMID 10336889)
